Compound: 2-Amino-2-deoxyisochorismate
KEGG compound C18054
Also called: (2S)-2-Amino-4-deoxychorismate; (2S,3S)-3-(1-Carboxyvinyloxy)-2,3-dihydroanthranilate

[Properties]
* Formula: C10H11NO5
* Exact mass: 225.0637
* Mol weight: 225.20

[Reactions]
* 2-Amino-2-deoxyisochorismate + L-Glutamate <=> Chorismate + L-Glutamine (R08956, EC 2.6.1.86)
* 2-Amino-2-deoxyisochorismate + FMN <=> 3-(1-Carboxyvinyloxy)anthranilate + Reduced FMN (R09559, EC 1.3.8.16)
* 2-Amino-2-deoxyisochorismate + H2O <=> (5S,6S)-6-Amino-5-hydroxycyclohexa-1,3-diene-1-carboxylate + Pyruvate (R11463, EC 3.3.2.15)
* Chorismate + Ammonia <=> 2-Amino-2-deoxyisochorismate + H2O (R12937, EC 2.6.1.123)
* 2-Amino-2-deoxyisochorismate + Ammonia <=> 4-Amino-4-deoxychorismate + Ammonia (R12938, EC 2.6.1.123)

[Pathways]
* Phenazine biosynthesis (map00405)
* Biosynthesis of enediyne antibiotics (map01059)
* Metabolic pathways (map01100)
* Biosynthesis of secondary metabolites (map01110)

[Modules]
* C-1027 benzoxazolinate moiety biosynthesis, chorismate => benzoxazolinyl-CoA (M00826)
* Pyocyanine biosynthesis, chorismate => pyocyanine (M00835)

[Cross-references]
* PubChem: 96024274
* ChEBI: 49197
* PDB-CCD: QLI[PDBj]
* J-GLOBAL: J1.630.571E
